Gsk3b: innate immunity interactions
Curated in InnateDB. Organism: Mus musculus.

Apc interacts with Gsk3b (physical association). anti bait coimmunoprecipitation, macrophage, ascites, PMID 21487015
Epm2a physically interacts with Gsk3b (physical interaction). coimmunoprecipitation, fibroblast, fibroblast cell line, PMID 16959610
Gsk3b interacts with Stat3 (physical association). coimmunoprecipitation, macrophage, ascites, PMID 19258035
Ifngr1 interacts with Gsk3b (physical association). coimmunoprecipitation, macrophage, ascites, PMID 19258035
Map3k4 interacts with Gsk3b (physical association). coimmunoprecipitation, stem cell, trophoblast, PMID 17726008
Phosphorylation of Epm2a by Gsk3b (dephosphorylation; Epm2a as enzyme target, Gsk3b as enzyme). protein kinase assay, fibroblast, embryonic fibroblast cell line, PMID 16959610
Pin1 interacts with Gsk3b (physical association). anti bait coimmunoprecipitation, brain, PMID 22184106